A human disease entry

## Genes
* (PGBM1) RBCK1 (RANBP2-type and C3HC4-type zinc finger containing 1)
* (PGBM2) GYG1 (glycogenin 1)

## Networks
* TNF signaling (nt06516)

The disease described above: Polyglucosan body myopathy
KEGG disease H01744
Category: Immune system disease

Polyglucosan body myopathy (PGBM) is a rare autosomal recessive disorder characterized by chronic autoinflammation, invasive bacterial infections, and muscular amylopectinosis. Patients carried biallelic loss-of-expression and loss-of-function mutations in HOIL1 (RBCK1) gene coding for a component of the linear ubiquitination chain assembly complex (LUBAC). The patients developed recurrent episodes of fever and systemic inflammation with higher concentrations of acute-phase markers, hepatosplenomegaly and lymphadenopathy very early in life. These features are commonly seen in the primary autoinflammatory diseases, although these HOIL-1-deficient patients failed to develop other cardinal features of the primary autoinflammatory diseases, such as pleuritis, pericarditis, peritonitis, or neutrophilic dermatoses.

## Subgroups
* Autoinflammatory syndrome with pyogenic bacterial infection and amylopectinosis
* HOIL-1 deficiency

## Classification
* Human diseases in ICD-11 classification > 04 Diseases of the immune system > Autoinflammatory disorders > 4A60  Monogenic autoinflammatory syndromes
* Pathway-based classification of diseases > Signal transduction > nt06516  TNF signaling

## Cross-references
* ICD-11: 4A60.Y
* OMIM: 615895 616199

## References
* Boisson B et al. Immunodeficiency, autoinflammation and amylopectinosis in humans with inherited HOIL-1 and LUBAC deficiency. Nat Immunol 13:1178-86 (2012) doi:10.1038/ni.2457
* Nilsson J et al. Polyglucosan body myopathy caused by defective ubiquitin ligase RBCK1. Ann Neurol 74:914-9 (2013) PMID:23798481 [PGBM1]
* Ombrello MJ et al. HOIL and water: the two faces of HOIL-1 deficiency. Nat Immunol 13:1133-5 (2012) PMID:23160206 [PGBM1]
* Malfatti E et al. A new muscle glycogen storage disease associated with glycogenin-1 deficiency. Ann Neurol 76:891-8 (2014) PMID:25272951 [PGBM2]
